Reactions and enzymes of one metabolic pathway
1. methane + NADPH + H+ + O2 = methanol + NADP+ + H2O
   enzyme: methane monooxygenase (soluble) (EC 1.14.13.25); alkane 1-monooxygenase (EC 1.14.15.3)
   note: NADH (see R01142); natural substrates
   ids: KEGG R01143; MetaCyc METHANE-MONOOXYGENASE-RXN; BRENDA BR40428
2. methane + NADH + H+ + O2 = methanol + NAD+ + H2O
   enzyme: butane monooxygenase (soluble) (EC 1.14.13.230); methane monooxygenase (soluble) (EC 1.14.13.25); methane monooxygenase (particulate) (EC 1.14.18.3)
   note: NADPH (see R01143); natural substrates
   ids: KEGG R01142; MetaCyc METHANE-MONOOXYGENASE-RXN_WOP; SABIO-RK 1383; BRENDA BR40428_WOP
Gene names in square brackets are Swiss-Prot proteins with that EC number.

Pathway: methane oxidation to methanol I (MetaCyc pathway; reactions matched in BKMS-react)